Ortholog: GMP/IMP 5'-nucleotidase
KEGG ortholog K20881
Symbol: yrfG
EC: 3.1.3.-

## Reactions catalysed
* IMP + H2O <=> Inosine + Orthophosphate (R01126)
* GMP + H2O <=> Guanosine + Orthophosphate (R01227)

## Pathways
* Purine metabolism (map00230)
* Metabolic pathways (map01100)
* Nucleotide metabolism (map01232)

## Modules
* Guanine ribonucleotide degradation, GMP => Urate (M00959)

## Genes in model organisms
* Escherichia coli K-12 MG1655: yrfG
* Pseudomonas aeruginosa PAO1: PA5177

## Cross-references
* COG: COG1011
* GO: 0050484 0050483

## References
* Kuznetsova E et al. Genome-wide analysis of substrate specificities of the Escherichia coli haloacid dehalogenase-like phosphatase family. J Biol Chem 281:36149-61 (2006) doi:10.1074/jbc.M605449200
